sulfate:H+ symporter (cysZ, UniProt P0A6J3)

Organism: Escherichia coli K-12

Function:
High affinity, high specificity proton-dependent sulfate transporter, which mediates sulfate uptake. Provides the sulfur source for the cysteine synthesis pathway. Does not transport thiosulfate.

Transport:
Sulfate: Periplasmic Space => Cytosol; Hydrogen Ion: Periplasmic Space => Cytosol; transporter in Inner Membrane